MNXR156900: Exchange of LysGluGlu

Reaction: Lysyl-Glutamyl-Glutamate [side 1] = Lysyl-Glutamyl-Glutamate [side 2]
Mass and charge balanced. Transport between compartments.
Compounds:
- Lysyl-Glutamyl-Glutamate (MNXM744784; biggM:lysgluglu), C27H45N7O12, charge -2, SMILES NCCCC[C@H](N)C(=O)N[C@@H](CCC(=O)[O-])C(=O)OC(=O)CC[C@H](N)C(=O)OC(=O)[C@H](CCC(=O)[O-])NC(=O)[C@@H](N)CCCCN

The same reaction in each source database:
- BiGG EX_lysgluglu_e (Exchange of LysGluGlu): Lysyl-Glutamyl-Glutamate [model boundary] = Lysyl-Glutamyl-Glutamate [extracellular]
